ROM1: pathway-derived functional interactions
Reactome functional interaction network. Organism: Homo sapiens.

ROM1 is acted on by [expression control] CTCF.